An enzyme

Reaction:
  protoaphin aglucone = xanthoaphin + H2O

Reactions in KEGG:
  Protoaphin aglucone <=> Xanthoaphin + H2O (R03742)

Substrates:
  protoaphin aglucone

Products:
  xanthoaphin; H2O

The enzyme described above: protoaphin-aglucone dehydratase (cyclizing)
EC 4.2.1.73
Class: Lyases > Carbon-oxygen lyases > Hydro-lyases
Systematic name: protoaphin-aglucone hydro-lyase (cyclizing; xanthoaphin-forming)
Also called: protoaphin dehydratase; protoaphin dehydratase (cyclizing); protoaphin-aglucone hydro-lyase (cyclizing)

Comment:
  The product is converted non-enzymically to erythroaphin, an aphid pigment.

History:
  EC 4.2.1.73 created 1978

References:
  Cameron et al. Colouring matters of the Aphidoidea. XLII. Purification and properties of the cyclising enzyme [Protoaphin dehydratase (cyclising)] concerned with pigment transformation in the wooly aphid Eriosoma lanigerum Hausmann (Hemiptera: Insecta). Aust J Biol Sci 30:173-181 (1977)
